Caption: Foods rich in cholesterol and fats are also often rich in the indicated dietary nutrients PC (lecithin), choline, and carnitine. Following ingestion, gut microbiota can use these nutrients as a carbon fuel source. While mammals do not have the enzyme, gut microbes have TMA lyases, which can cleave the C-N bond of these nutrients, releasing the TMA moiety as a waste product. Transport via the portal circulation brings the TMA to a cluster of hepatic enzymes, the FMOs (particularly FMO3), that efficiently oxidize TMA, thus forming TMAO. TMAO enters the circulation, where it is predominantly excreted by the kidneys. TMAO has been shown to affect cholesterol and sterol metabolism in animal models, enhancing macrophage cholesterol accumulation and atherosclerosis development. In multiple human studies, elevated TMAO has been independently associated with prevalent CVD and incident risks for MI, stroke, death, and revascularization. [O], oxidation.
Paper: The contributory role of gut microbiota in cardiovascular disease. W.H. Wilson Tang, et al. J Clin Invest. 2014 Oct 1;124(10):4204-4211. PMC4215189, F1
Pathway figure: The contributory role of gut microbiota in cardiovascular disease
